EC 1.6.3.5: renalase (BRENDA)
Synonyms: alphaNAD(P)H oxidase/anomerase

Protein in Homo sapiens: RNLS (Q5VYX0) [Beaupre 2013a, Beaupre 2013b, Xu 2005, Milani 2011, Moran 2017, Severina 2016, Moran 2016, Fedchenko 2015, Wu 2017, Kolodecik 2017, Catak 2019, Morrison 2020, Gao 2021]; studied in [Beaupre 2015a, Sonawane 2014, Beaupre 2015b, Quelhas-Santos 2014, Wang 2017, Fedchenko 2016, Li 2014]
Natural substrates and products in Homo sapiens: alpha-NAD(P)H + H+ + O2 -> beta-NAD(P)+ + H2O2 (renalase is a protein hormone secreted into the blood by the kidney that is reported to lower blood pressure and slow heart rate) [Beaupre 2013a]; 1,2-dihydro-beta-NADH + H+ + O2 -> beta-NAD+ + H2O2 [Beaupre 2015a, Moran 2017, Severina 2016, Sonawane 2014, Beaupre 2015b, Moran 2016]; 1,2-dihydro-beta-NADPH + H+ + O2 -> beta-NADP+ + H2O2 [Beaupre 2015a, Moran 2017, Severina 2016, Sonawane 2014, Beaupre 2015b, Moran 2016]; 1,6-dihydro-beta-NADH + H+ + O2 -> beta-NAD+ + H2O2 [Beaupre 2015a, Moran 2017, Severina 2016, Sonawane 2014, Beaupre 2015b, Moran 2016]; 1,6-dihydro-beta-NADPH + H+ + O2 -> beta-NADP+ + H2O2 [Beaupre 2015a, Moran 2017, Severina 2016, Sonawane 2014, Beaupre 2015b, Moran 2016]; alpha-NADH + H+ + O2 -> beta-NAD+ + H2O2 [Moran 2016]; alpha-NADPH + H+ + O2 -> beta-NADP+ + H2O2 [Moran 2016]; catecholamine + O2 -> oxidized catecholamine + H2O2 [Moran 2016]; dopamine + O2 -> ? [Li 2014]; epinephrine + O2 -> ? [Li 2014]; L-DOPA + O2 -> ? [Li 2014]; norepinephrine + O2 -> ? [Li 2014]
Substrates and products in Homo sapiens: alpha-NAD(P)H + H+ + O2 -> beta-NAD(P)+ + H2O2 (the substrate alpha-dihydropyridyl ring is oxidized by transferring two electrons to the flavin cofactor and the configuration of the ribose C1 is converted from alpha to beta. The reduced FAD cofactor then reoxidizes by reacting with dioxygen to yield hydrogen peroxide) [Beaupre 2013a]; alpha-NAD(P)H + H+ + O2 -> beta-NAD(P)+ + H2O2 (product: renalase is selective for the alpha-anomer, which binds with a dissociation constant of about 20 microM. This association precedes monophasic two-electron reduction of the FAD cofactor with a rate constant of 40.2 per s. The reduced enzyme then delivers both electrons to dioxygen in a second-order reaction with a rate constant of about 2900 per M and s. Renalase has modest affinity for its beta-NADP+ product, and the FAD cofactor has a reduction potential of -155 mV that is unaltered by saturating beta-NADP+. Data suggest that the products are formed and released in a kinetically ordered sequence, first beta-NADP+ then H2O2) [Beaupre 2013b]; renalase has an extremely low diaphorase activity, displaying lower kcat but higher kcat/Km for NADH compared to NADPH [Milani 2011]; renalase does not catalyze the oxidation of catecholamines [Beaupre 2015a]; alpha-NADH + H+ + O2 -> beta-NAD+ + H2O2 [Moran 2017, Severina 2016, Beaupre 2015b]; alpha-NADPH + H+ + O2 -> beta-NADP+ + H2O2 [Moran 2017, Severina 2016, Beaupre 2015b]; catecholamine + O2 -> oxidized catecholamine + NH3 + H2O2 [Severina 2016]; NAD(P)H + H+ + tetrazolium -> NAD(P)+ + formazan [Severina 2016]; 1,2-dihydro-beta-NADH + H+ + O2 -> beta-NAD+ + H2O2 [Morrison 2020]; 1,6-dihydro-beta-NADH + H+ + O2 -> beta-NAD+ + H2O2 [Morrison 2020]
Cofactors in Homo sapiens: FAD (flavoprotein. The substrate alpha-dihydropyridyl ring is oxidized by transferring two electrons to the flavin cofactor and the configuration of the ribose C1 is converted from alpha to beta. The reduced FAD cofactor then reoxidizes by reacting with dioxygen to yield hydrogen peroxide) [Beaupre 2013a]; FAD (the FAD cofactor has a reduction potential of ?155 mV that is unaltered by saturating beta-NADP+) [Beaupre 2013b]; FAD (the FAD prosthetic group becomes slowly reduced when the enzyme is incubated with NADPH under anaerobiosis) [Milani 2011]; a recognizable NADP-binding site is absent in the protein structure, enzyme shows poor affinity for, and poor reactivity towards, NADH and NADPH with Kd values of ca 2 mM [Milani 2011]; FAD [Beaupre 2015a, Moran 2017, Severina 2016, Beaupre 2015b, Moran 2016, Fedchenko 2015, Li 2014]; NADH [Beaupre 2015a, Moran 2017, Severina 2016, Sonawane 2014, Beaupre 2015b, Moran 2016, Li 2014]; NADPH [Beaupre 2015a, Moran 2017, Severina 2016, Sonawane 2014, Beaupre 2015b, Moran 2016, Li 2014]; FAD (only extracellular (circulating) renalase acts in a FAD-independent manner) [Fedchenko 2016]
Specific activity in Homo sapiens: 19.8 µmol/min/mg (MBP-tagged wild-type, pH not specified in the publication, temperature not specified in the publication) [Morrison 2020]; 63 µmol/min/mg (SUMO-tagged wild-type, pH not specified in the publication, temperature not specified in the publication) [Morrison 2020]; 87.6 µmol/min/mg (wild-type, pH not specified in the publication, temperature not specified in the publication) [Morrison 2020]; 91 µmol/min/mg (MBP-tagged mutant m5Ren1, pH not specified in the publication, temperature not specified in the publication) [Morrison 2020]; 111 µmol/min/mg (MBP-tagged mutant m6Ren1, pH not specified in the publication, temperature not specified in the publication) [Morrison 2020]; 152 µmol/min/mg (SUMO-tagged mutant m6Ren1, pH not specified in the publication, temperature not specified in the publication) [Morrison 2020]; 289 µmol/min/mg (SUMO-tagged mutant m5Ren1, pH not specified in the publication, temperature not specified in the publication) [Morrison 2020]; 760 µmol/min/mg (mutant m6Ren1, pH not specified in the publication, temperature not specified in the publication) [Morrison 2020]; 1447 µmol/min/mg (mutant m5Ren1, pH not specified in the publication, temperature not specified in the publication) [Morrison 2020]
Function in Homo sapiens: physiological function (renalase is a protein hormone secreted into the blood by the kidney that is reported to lower blood pressure) [Beaupre 2013a]; physiological function (renalase degrades catecholamines contributing to blood pressure control) [Quelhas-Santos 2014]; malfunction (dysregulated extracellular renalase signalling promotes tumour growth) [Wang 2017]; physiological function (administration of renalase lowers blood pressure and heart rate and also protects cells and organs against ischaemic and toxic injury. Independent of its enzymatic properties, renalase functions as a cytokine that provides protection to cells, tissues and organs by interacting with its receptor to activate protein kinase B, JAK/STAT, and the mitogen-activated protein kinase pathways. Extracellular renalase protects against renal injury, cardiac injury, and acute pancreatitis) [Wang 2017]; physiological function (renalase participates in the pathophysiological mechanism of cardiac dysfunction by down-regulating the activity of sympathetic nervous system and degrading the level of catecholamines. Renalase is strongly associated with type 1 diabetes, hypertension and ischemic diseases) [Li 2014]; physiological function (in HK-2 cells, renalase inhibits TGF-1-mediated upregulation of alpha-smooth muscle actin and downregulation of E-cadherin. Increased levels of phospho-extracellular regulated protein kinases (p-ERK1/2) in TGF-1-stimulated cells are reversed by renalase cotreatment. When ERK1 is overexpressed, the inhibition of TGF-1-induced EMT and fibrosis mediated by renalase is attenuated) [Wu 2017]; physiological function (in isolated pancreatic lobules, pretreatment with recombinant human renalase blocks zymogen activation caused by cerulein, carbachol, and a bile acid. Renalase also blocks cerulein-induced cell injury and histological changes. Genetic deletion of renalase results in more severe disease in murine models of acute pancreatitis, and administering recombinant human RNLS to cerulein-exposed wild-type mice after pancreatitis onset is protective) [Kolodecik 2017]; drug target (high dopamine levels in patients with schizophrenia might be due to low renalase levels. Renalase enzyme levels may play a substantial role in the pathophysiology of schizophrenia. Renalase levels are significantly lower in schizophrenia patients than in the control group, whereas dopamine levels are significantly higher. The epinephrine levels of both groups are similar, while the norepinephrine levels in patients with schizophrenia are significantly lower than those in the control group) [Catak 2019]
Function in Homo sapiens: physiological function (little to no renalase is detected by histochemistry in the normal pancreatic head in the absence of abdominal trauma. In chronic pancreatitis, renalase immunoreactivity localizes to peri-acinar spindle-shaped cells in some samples and is also widely present in pancreatic ductal adenocarcinoma precursor lesions and pancreatic ductal adenocarcinoma tissue. Among 240 patients with pancreatic ductal adenocarcinoma, elevated plasma renalase levels are associated with worse tumor characteristics, including greater angiolymphatic invasion and greater node positive disease. Overall survival is worse in patients with high plasma renalase levels. Renalase levels also predict whether patients with locally advanced/borderline resectable pancreatic ductal adenocarcinoma undergo resection) [Gao 2021]
Expression in Homo sapiens: up-regulated (the secretion of renalase in both plasma and urine is increased in patients with chronic kidney disease) [Quelhas-Santos 2014]; up-regulated (renalase expression is significantly increased in cancers of the pancreas, bladder and breast and in melanoma) [Wang 2017]
Localisation in Homo sapiens: extracellular [Wang 2017, Fedchenko 2016]
Source tissue in Homo sapiens: blood (enzyme is secreted into the blood by the kidney) [Xu 2005]; heart (besides kidney, renalase gene expression is detectable in the heart, skeletal muscle, and the small intestine) [Xu 2005]; kidney (enzyme is secreted into the blood by the kidney. Gene expression is highest in the kidney) [Xu 2005]; skeletal muscle (besides kidney, renalase gene expression is detectable in the heart, skeletal muscle, and the small intestine) [Xu 2005]; small intestine (besides kidney, renalase gene expression is detectable in the heart, skeletal muscle, and the small intestine) [Xu 2005]; blood plasma [Beaupre 2015a, Quelhas-Santos 2014]; heart [Moran 2017, Li 2014]; kidney [Moran 2017, Severina 2016, Moran 2016, Li 2014]; liver [Moran 2017]; skeletal muscle [Moran 2017, Li 2014]; urine [Severina 2016, Quelhas-Santos 2014, Fedchenko 2015]; adipose tissue [Moran 2016]; adrenal gland [Moran 2016]; nerve [Moran 2016]; blood [Wang 2017, Li 2014]; HEK-293T cell [Fedchenko 2016]; brain [Li 2014]; HK-2 cell (proximal renal tubular epithelial cell) [Wu 2017]; pancreas (little to no renalase is detected by histochemistry in the normal pancreatic head in the absence of abdominal trauma. In chronic pancreatitis, renalase immunoreactivity localizes to peri-acinar spindle-shaped cells in some samples) [Gao 2021]
Variants in Homo sapiens: mutation of Ren1 to address poor solubility, low expression levels, misfolding, aggregation, and other stability factors. m5Ren1 introduces 19 mutations and m6Ren1 introduces 27 mutations to the primary sequence of renalase. Both m5Ren1 and m6Ren1 include one replacement for a cysteine residue to the wild-type sequence [Morrison 2020]
Subunits in Homo sapiens: x * 37800, calculated from amino acid sequence [Moran 2017, Moran 2016, Li 2014]; x * 35000, SDS-PAGE [Severina 2016]; x * 36000, SDS-PAGE [Fedchenko 2016]
Storage in Homo sapiens: -80°C, stable in PBS buffer (10 mM Na2HPO4, 2 mM KH2PO4, 2.7 mM KCl, 137 mM NaCl, pH 7.4), can be stored indefinitely [Beaupre 2013a]
Crystal structure in Homo sapiens: to 2.5 A resolution. Renalase adopts the p-hydroxybenzoate hydroxylase fold topology, comprising a Rossmann-fold-based flavin adenine dinucleotide-binding domain and a putative substrate-binding domain, the latter of which contains a five-stranded anti-parallel beta-sheet. A large cavity, facing the flavin ring, presumably represents the active site. The renalase active site is fully solvent exposed and lacks an aromatic cage for binding the substrate amino group [Milani 2011]; 3D molecular models for mutants m5Ren1 and m6Ren1. Regions on the surface of the enzyme that are significantly changed include Q3R, C47R, R75S, S217D, and T329Q. Each of these mutations contributes to changes in polarity, charge, and hydrophilicity. Relative to wild-type, m6Ren1 exhibits a greater density of positively-charged residues around the active site [Morrison 2020]
Cloning in Homo sapiens: N-terminally His-tagged renalase isoform 1 is expressed in Escherichia coli. Heterologous expression of renalase in Escherichia coli results in significant inclusion body accumulation at all temperatures tested [Beaupre 2013a]; expressed in HEK-293, IMR-32, and Hep-G2 cells and in Mus musculus kidney [Sonawane 2014]; expressed in Escherichia coli BL21(DE3) cells [Fedchenko 2015]; expression in Escherichia coli [Morrison 2020]
Purification in Homo sapiens: Ni-Sepharose column chromatography [Moran 2016]
Application in Homo sapiens: medicine (plasma concentration of renalase is markedly reduced in patients with end-stage renal disease, as compared with healthy subjects) [Xu 2005]; medicine (renalase levels are significantly lower in schizophrenia patients than in the control group, whereas dopamine levels are significantly higher. The epinephrine levels of both groups are similar, while the norepinephrine levels in patients with schizophrenia are significantly lower than those in the control group) [Catak 2019]; medicine (in chronic pancreatitis, renalase immunoreactivity localizes to peri-acinar spindle-shaped cells in some samples and is also widely present in pancreatic ductal adenocarcinoma precursor lesions and pancreatic ductal adenocarcinoma tissue. Among 240 patients with pancreatic ductal adenocarcinoma, elevated plasma renalase levels are associated with worse tumor characteristics, including greater angiolymphatic invasion and greater node positive disease. Overall survival is worse in patients with high plasma renalase levels. Renalase levels also predict whether patients with locally advanced/borderline resectable pancreatic ductal adenocarcinoma undergo resection) [Gao 2021]
Names used in Homo sapiens: alphaNAD(P)H oxidase/anomerase [Beaupre 2013a, Quelhas-Santos 2014]; REN [Moran 2017, Sonawane 2014, Moran 2016]; Ren-1 (isoform) [Severina 2016]; Ren-2 (isoform) [Severina 2016]; renalase-1 (isoform) [Fedchenko 2015]; renalase-2 (isoform) [Fedchenko 2015]; renalase-1 [Fedchenko 2016]; RnlS [Wu 2017]; Ren1 [Morrison 2020]

Protein in Pseudomonas savastanoi pv. phaseolicola: PSPPH_1014 (Q48MT7) [Beaupre 2016]
Natural substrates and products in Pseudomonas savastanoi pv. phaseolicola: 1,2-dihydro-beta-NADH + H+ + O2 -> beta-NAD+ + H2O2 [Beaupre 2016]; 1,2-dihydro-beta-NADPH + H+ + O2 -> beta-NADP+ + H2O2 [Beaupre 2016]; 1,6-dihydro-beta-NADH + H+ + O2 -> beta-NAD+ + H2O2 [Beaupre 2016]; 1,6-dihydro-beta-NADPH + H+ + O2 -> beta-NADP+ + H2O2 [Beaupre 2016]
Substrates and products in Pseudomonas savastanoi pv. phaseolicola: 2-dihydronicotinamide adenine dinucleotide phosphate + O2 -> ? [Beaupre 2016]; 2-dihydronicotinamide riboside + O2 -> ? [Beaupre 2016]; 6-dihydronicotinamide adenine dinucleotide phosphate + O2 -> ? [Beaupre 2016]; 6-dihydronicotinamide riboside + O2 -> ? [Beaupre 2016]; alpha-NADH + H+ + O2 -> beta-NAD+ + H2O2 [Beaupre 2016]; alpha-NADPH + H+ + O2 -> beta-NADP+ + H2O2 [Beaupre 2016]; renalase exhibits a preference for substrates derived from beta-NAD+ over those derived from beta-NADP+ [Beaupre 2016]
Cofactors in Pseudomonas savastanoi pv. phaseolicola: FAD [Beaupre 2016]; NADH [Beaupre 2016]; NADPH [Beaupre 2016]
Activators (+) in Pseudomonas savastanoi pv. phaseolicola: ADP [Beaupre 2016]
Inhibitors (-) in Pseudomonas savastanoi pv. phaseolicola: 4-dihydronicotinamide mononucleotide [Beaupre 2016]; 4-dihydronicotinamide riboside [Beaupre 2016]; ADP [Beaupre 2016]; ADP-ribose [Beaupre 2016]; AMP [Beaupre 2016]; beta-NADP+ [Beaupre 2016]; methyl nicotinamide [Beaupre 2016]; nicotinamide [Beaupre 2016]; nicotinamide mononucleotide [Beaupre 2016]; nicotinamide riboside [Beaupre 2016]
Names used in Pseudomonas savastanoi pv. phaseolicola: REN [Beaupre 2016]

Protein in Mus musculus: studied in [Sizova 2013, Quelhas-Santos 2015]; Rnls (A7RDN6) [Zhou 2013, Kolodecik 2017]
Substrates and products in Mus musculus: alpha-NADH + H+ + O2 -> beta-NAD+ + H2O2 [Quelhas-Santos 2015]
Cofactors in Mus musculus: FAD [Quelhas-Santos 2015]; NADH [Quelhas-Santos 2015]
Function in Mus musculus: physiological function (renalase knockout mouse model to explore the mechanisms mediating renalase's effect on phosphate excretion. Compared with wild-type mice maintained on a regular diet, knockout mice show decreased serum phosphate and increased urinary phosphate excretion. Both wild-type and knocout mice respond similarly to phosphate restriction by increasing renal catechol-O-methyl transferase COMT-1 activity and markedly decreasing phosphate excretion. Only catechol-O-methyl transferase expression and activity are significantly increased in knockout mice. Urinary dopamine increases by twofold, whereas urinary l-DOPA excretion decreases by twofold in the knockout mouse) [Sizova 2013]; physiological function (genetic deletion of renalase results in more severe disease in murine models of acute pancreatitis, and administering recombinant RNLS to cerulein-exposed wild-type mice after pancreatitis onset is protective. Plasma membrane calcium ATPase 4b is expressed in both murine and human acinar cells and a PMCA4b-selective inhibitor worsens pancreatitis-induced injury and blocks the protective effects of rcombinant RNLS) [Kolodecik 2017]
Expression in Mus musculus: down-regulated (gonadotropin-releasing hormone antagonist, cetrorelix, represses renalase expression in mice ovaries and testes) [Zhou 2013]; up-regulated (knockout of leptin, an effector and modulator of steroid hormones and reproduction, causes a dramatic increase of renalase expression in mice testes) [Zhou 2013]
Source tissue in Mus musculus: adrenal gland (substantial expression cortex of adrenal gland) [Zhou 2013]; granulosa cell (substantial expression in granulosa) [Zhou 2013]; renalase is predominantly expressed in reproductive/steroidogenic systems, with particularly substantial expression in oocytes, granulosa, interstitial and luteal cells of ovary, spermatogenic cells of testis, and cortex of adrenal gland [Zhou 2013]; oocyte (substantial expression in oocytes) [Zhou 2013]; ovary (substantial expression in interstitial and luteal cells of ovary. Expression increases in testes and ovaries as mice develop and is further enhanced in the ovaries of pregnant mice) [Zhou 2013]; testis (substantial expression spermatogenic cells of testis. Expression increases in testes and ovaries as mice develop) [Zhou 2013]; kidney [Quelhas-Santos 2015]
Application in Mus musculus: medicine (renalase deficiency is associated with increased renal dopamine synthesis, stimulated phosphate excretion, and moderately severe hypophosphatemia. The signal to increase renal dopamine synthesis is strong since it overcomes a compensatory increase in catechol-O-methyl transferase activity) [Sizova 2013]

Protein in Pseudomonas savastanoi: PSPPH_1014 (Q48MT7) (pv. phaseolicola) [Moran 2017]
Natural substrates and products in Pseudomonas savastanoi: 1,2-dihydro-beta-NADH + H+ + O2 -> beta-NAD+ + H2O2 [Moran 2017]; 1,2-dihydro-beta-NADPH + H+ + O2 -> beta-NADP+ + H2O2 [Moran 2017]; 1,6-dihydro-beta-NADH + H+ + O2 -> beta-NAD+ + H2O2 [Moran 2017]; 1,6-dihydro-beta-NADPH + H+ + O2 -> beta-NADP+ + H2O2 [Moran 2017]
Substrates and products in Pseudomonas savastanoi: alpha-NADH + H+ + O2 -> beta-NAD+ + H2O2 [Moran 2017]; alpha-NADPH + H+ + O2 -> beta-NADP+ + H2O2 [Moran 2017]
Cofactors in Pseudomonas savastanoi: FAD [Moran 2017]; NADH [Moran 2017]; NADPH [Moran 2017]
Subunits in Pseudomonas savastanoi: x * 37800, calculated from amino acid sequence [Moran 2017]
Names used in Pseudomonas savastanoi: REN [Moran 2017]

Protein in Rattus norvegicus: Rnls (Q5U2W9) [Xu 2005, Wu 2021, Wu 2017]; studied in [Li 2015]
Function in Rattus norvegicus: physiological function (renalase protects the cardiomyocytes of Sprague-Dawley rats against ischemia and reperfusion injury by reducing myocardial cell necrosis and apoptosis) [Li 2015]; physiological function (during transverse aortic constriction-induced heart failure, renalase is directly associated with P38 and extracellular signal-regulated protein kinase 1/2 signaling. Renalase inhibition attenuates the noradrenaline-induced hypertrophic response in vitro or the pressure overload-induced hypertrophic response in vivo. Recombinant renalase protein significantly alleviates pressure overload-induced cardiac failure and is associated with P38 and ERK1/2 signaling) [Wu 2021]; physiological function (in rats with complete unilateral ureteral obstruction, the expression of renalase is markedly downregulated and adenoviral-mediated expression of renalase significantly attenuates renal interstitial fibrosis) [Wu 2017]
Source tissue in Rattus norvegicus: cardiomyocyte [Li 2015]
Application in Rattus norvegicus: medicine (renalase infusion in rats causes a decrease in cardiac contractility, heart rate, and blood pressure and prevents a compensatory increase in peripheral vascular tone) [Xu 2005]; medicine (renalase is a cardiovascular drug for ischemia/ischemia reperfusion injury) [Li 2015]
Names used in Rattus norvegicus: RnlS [Wu 2017]

Protein in Pseudomonas syringae: pathovar phaseolicola [Hoag 2015]
Natural substrates and products in Pseudomonas syringae: 1,2-dihydro-beta-NADH + H+ + O2 -> beta-NAD+ + H2O2 [Hoag 2015]; 1,2-dihydro-beta-NADPH + H+ + O2 -> beta-NADP+ + H2O2 [Hoag 2015]; 1,6-dihydro-beta-NADH + H+ + O2 -> beta-NAD+ + H2O2 [Hoag 2015]; 1,6-dihydro-beta-NADPH + H+ + O2 -> beta-NADP+ + H2O2 [Hoag 2015]
Cofactors in Pseudomonas syringae: FAD [Hoag 2015]; NADH [Hoag 2015]; NADPH [Hoag 2015]
Names used in Pseudomonas syringae: REN [Hoag 2015]

Protein in Pseudomonas savastanoi pv. phaseolicola 1448A: PSPPH_1014 (Q48MT7) [Beaupre 2016]
Natural substrates and products in Pseudomonas savastanoi pv. phaseolicola 1448A: 1,2-dihydro-beta-NADH + H+ + O2 -> beta-NAD+ + H2O2 [Beaupre 2016]; 1,2-dihydro-beta-NADPH + H+ + O2 -> beta-NADP+ + H2O2 [Beaupre 2016]; 1,6-dihydro-beta-NADH + H+ + O2 -> beta-NAD+ + H2O2 [Beaupre 2016]; 1,6-dihydro-beta-NADPH + H+ + O2 -> beta-NADP+ + H2O2 [Beaupre 2016]
Substrates and products in Pseudomonas savastanoi pv. phaseolicola 1448A: renalase exhibits a preference for substrates derived from beta-NAD+ over those derived from beta-NADP+ [Beaupre 2016]

Protein in Pseudomonas savastanoi 1448A: PSPPH_1014 (Q48MT7) (pv. phaseolicola) [Moran 2017]
Natural substrates and products in Pseudomonas savastanoi 1448A: 1,2-dihydro-beta-NADH + H+ + O2 -> beta-NAD+ + H2O2 [Moran 2017]; 1,2-dihydro-beta-NADPH + H+ + O2 -> beta-NADP+ + H2O2 [Moran 2017]; 1,6-dihydro-beta-NADH + H+ + O2 -> beta-NAD+ + H2O2 [Moran 2017]; 1,6-dihydro-beta-NADPH + H+ + O2 -> beta-NADP+ + H2O2 [Moran 2017]
Substrates and products in Pseudomonas savastanoi 1448A: alpha-NADH + H+ + O2 -> beta-NAD+ + H2O2 [Moran 2017]

Protein in Pseudomonas syringae 1448A: pathovar phaseolicola [Hoag 2015]
Natural substrates and products in Pseudomonas syringae 1448A: 1,2-dihydro-beta-NADH + H+ + O2 -> beta-NAD+ + H2O2 [Hoag 2015]; 1,2-dihydro-beta-NADPH + H+ + O2 -> beta-NADP+ + H2O2 [Hoag 2015]; 1,6-dihydro-beta-NADH + H+ + O2 -> beta-NAD+ + H2O2 [Hoag 2015]; 1,6-dihydro-beta-NADPH + H+ + O2 -> beta-NADP+ + H2O2 [Hoag 2015]

References:
[Beaupre 2013a] Beaupre, B.A.; Carmichael, B.R.; Hoag, M.R.; Shah, D.D.; Moran, G.R. Renalase is an alpha-NAD(P)H oxidase/anomerase (2013), J. Am. Chem. Soc., 135, 13980-13987.
[Sizova 2013] Sizova, D.; Velazquez, H.; Sampaio-Maia, B.; Quelhas-Santos, J.; Pestana, M.; Desir, G.V. Renalase regulates renal dopamine and phosphate metabolism (2013), Am. J. Physiol. Renal Physiol., 305, F839-F844.
[Beaupre 2013b] Beaupre, B.A.; Hoag, M.R.; Carmichael, B.R.; Moran, G.R. Kinetics and equilibria of the reductive and oxidative half-reactions of human renalase with alpha-NADPH (2013), Biochemistry, 52, 8929-8937.
[Xu 2005] Xu, J.; Li, G.; Wang, P.; Velazquez, H.; Yao, X.; Li, Y.; Wu, Y.; Peixoto, A.; Crowley, S.; Desir, G.V. Renalase is a novel, soluble monoamine oxidase that regulates cardiac function and blood pressure (2005), J. Clin. Invest., 115, 1275-1280.
[Milani 2011] Milani, M.; Ciriello, F.; Baroni, S.; Pandini, V.; Canevari, G.; Bolognesi, M.; Aliverti, A. FAD-binding site and NADP reactivity in human renalase: a new enzyme involved in blood pressure regulation (2011), J. Mol. Biol., 411, 463-473.
[Zhou 2013] Zhou, M.; Liang, T.; Wang, Y.; Jin, D.; Wang, J.; Jia, L.; Zhang, S. Expression and tissue localization of renalase, a novel soluble FAD-dependent protein, in reproductive/steroidogenic systems (2013), Mol. Biol. Rep., 40, 3987-3994.
[Quelhas-Santos 2015] Quelhas-Santos, J.; Serrao, M.P.; Soares-Silva, I.; Fernandes-Cerqueira, C.; Simoes-Silva, L.; Pinho, M.J.; Remiao, F.; Sampaio-Maia, B.; Desir, G.V.; Pestana, M. Renalase regulates peripheral and central dopaminergic activities (2015), Am. J. Physiol. Renal Physiol., 308, F84-F91 .
[Beaupre 2015a] Beaupre, B.A.; Hoag, M.R.; Moran, G.R. Renalase does not catalyze the oxidation of catecholamines (2015), Arch. Biochem. Biophys., 579, 62-66 .
[Beaupre 2016] Beaupre, B.A.; Roman, J.V.; Hoag, M.R.; Meneely, K.M.; Silvaggi, N.R.; Lamb, A.L.; Moran, G.R. Ligand binding phenomena that pertain to the metabolic function of renalase (2016), Arch. Biochem. Biophys., 612, 46-56 .
[Moran 2017] Moran, G.R.; Hoag, M.R. The enzyme Renalase (2017), Arch. Biochem. Biophys., 632, 66-76 .
[Severina 2016] Severina, I.; Fedchenko, V.; Veselovsky, A.; Medvedev, A. The history of renalase from amine oxidase to alpha-NAD(P)H-oxidase/anomerase (2016), Biochemistry (Moscow), 10, 97-109 .
[Sonawane 2014] Sonawane, P.J.; Gupta, V.; Sasi, B.K.; Kalyani, A.; Natarajan, B.; Khan, A.A.; Sahu, B.S.; Mahapatra, N.R. Transcriptional regulation of the novel monoamine oxidase renalase Crucial roles of transcription factors Sp1, STAT3, and ZBP89 (2014), Biochemistry, 53, 6878-6892 .
[Hoag 2015] Hoag, M.R.; Roman, J.; Beaupre, B.A.; Silvaggi, N.R.; Moran, G.R. Bacterial renalase structure and kinetics of an enzyme with 2- and 6-dihydro-beta-NAD(P) oxidase activity from Pseudomonas phaseolicola (2015), Biochemistry, 54, 3791-3802 .
[Beaupre 2015b] Beaupre, B.A.; Hoag, M.R.; Roman, J.; Foersterling, F.H.; Moran, G.R. Metabolic function for human renalase oxidation of isomeric forms of beta-NAD(P)H that are inhibitory to primary metabolism (2015), Biochemistry, 54, 795-806 .
[Moran 2016] Moran, G.R. The catalytic function of renalase A decade of phantoms (2016), Biochim. Biophys. Acta, 1864, 177-186 .
[Quelhas-Santos 2014] Quelhas-Santos, J.; Soares-Silva, I.; Fernandes-Cerqueira, C.; Simoes-Silva, L.; Ferreira, I.; Carvalho, C.; Coentrao, L.; Vaz, R.; Sampaio-Maia, B.; Pestana, M. Plasma and urine renalase levels and activity during the recovery of renal function in kidney transplant recipients (2014), Exp. Biol. Med. (Maywood), 239, 502-508 .
[Fedchenko 2015] Fedchenko, V.I.; Buneeva, O.A.; Kopylov, A.T.; Veselovsky, A.V.; Zgoda, V.G.; Medvedev, A.E. Human urinary renalase lacks the N-terminal signal peptide crucial for accommodation of its FAD cofactor (2015), Int. J. Biol. Macromol., 78, 347-353 .
[Wang 2017] Wang, Y.; Safirstein, R.; Velazquez, H.; Guo, X.J.; Hollander, L.; Chang, J.; Chen, T.M.; Mu, J.J.; Desir, G.V. Extracellular renalase protects cells and organs by outside-in signalling (2017), J. Cell. Mol. Med., 21, 1260-1265 .
[Li 2015] Li, X.; Xie, Z.; Lin, M.; Huang, R.; Liang, Z.; Huang, W.; Jiang, W. Renalase protects the cardiomyocytes of Sprague-Dawley rats against ischemia and reperfusion injury by reducing myocardial cell necrosis and apoptosis (2015), Kidney Blood Press. Res., 40, 215-222 .
[Fedchenko 2016] Fedchenko, V.; Kopylov, A.; Kozlova, N.; Buneeva, O.; Kaloshin, A.; Zgoda, V.; Medvedev, A. Renalase secreted by human kidney HEK293T cells lacks its n-terminal peptide implications for putative mechanisms of renalase action (2016), Kidney Blood Press. Res., 41, 593-603 .
[Li 2014] Li, X.; Huang, R.; Xie, Z.; Lin, M.; Liang, Z.; Yang, Y.; Jiang, W. Renalase, a new secretory enzyme Its role in hypertensive-ischemic cardiovascular diseases (2014), Med. Sci. Monit., 20, 688-692 .
[Wu 2021] Wu, Y.; Quan, C.; Yang, Y.; Liang, Z.; Jiang, W.; Li, X. Renalase improves pressure overload-induced heart failure in rats by regulating extracellular signal-regulated protein kinase 1/2 signaling (2021), Hypertens. Res., 44, 481-488 .
[Wu 2017] Wu, Y.; Wang, L.; Deng, D.; Zhang, Q.; Liu, W. Renalase protects against renal fibrosis by inhibiting the activation of the ERK signaling pathways (2017), Int. J. Mol. Sci., 18, 855 .
[Kolodecik 2017] Kolodecik, T.R.; Reed, A.M.; Date, K.; Shugrue, C.A.; Patel, V.; Chung, S.L.; Desir, G.V.; Gorelick, F.S. The serum protein renalase reduces injury in experimental pancreatitis (2017), J. Biol. Chem., 292, 21047-21059 .
[Catak 2019] Catak, Z.; Kocdemir, E.; Ugur, K.; Yardim, M.; Sahin, I.; Kaya, H.; Aydin, S. A novel biomarker renalase and its relationship with its substrates in schizophrenia (2019), J. Med. Biochem., 38, 299-305 .
[Morrison 2020] Morrison, C.; Paskaleva, E.; Rios, M.; Beusse, T.; Blair, E.; Lin, L.; Hu, J.; Gorby, A.; Dodds, D.; Armiger, W.; Dordick, J.; Koffas, M. Improved soluble expression and use of recombinant human renalase (2020), PLoS ONE, 15, e0242109 .
[Gao 2021] Gao, Y.; Wang, M.; Guo, X.; Hu, J.; Chen, T.M.; Finn, S.M.B.; Lacy, J.; Kunstman, J.W.; Cha, C.H.; Bellin, M.D.; Robert, M.E.; Desir, G.V.; Gorelick, F.S. Renalase is a novel tissue and serological biomarker in pancreatic ductal adenocarcinoma (2021), PLoS ONE, 16, e0250539 .